C1'-C9-Glycosylated UWM6
KEGG compound C18681

Properties:
- Formula: C25H28O9
- Exact mass: 472.1733
- Mol weight: 472.48

Reactions:
- UWM6 + dTDP-D-olivose <=> C1'-C9-Glycosylated UWM6 + dTDP (R09345, EC 2.4.1.-)

Pathways:
- Biosynthesis of type II polyketide products (map01057)
- Biosynthesis of secondary metabolites (map01110)

Cross-references:
- PubChem: 124489355
